Target: DOK7+MUSK
Organism: Homo sapiens
Identifier: complex of O15146_Q18PE1

Regulation collected from pathway and interaction resources:
1. Signalling regulators without a cited paper, each acts on DOK7+MUSK: AGRN [CellPhoneDB]

Intercellular roles and location: receptor, transmembrane